Deoxyribonuclease gamma (gene DNASE1L3, UniProt Q13609, HMDBP07652, locus 3p14.3); also called DNase I homolog protein DHP2, DNase I-like 3, DNase gamma, Deoxyribonuclease I-like 3, LS-DNase, LSD, Liver and spleen DNase

Organism: Homo sapiens
EC: 3.1.21.-
Location: Nucleus
General function: Involved in deoxyribonuclease activity
Specific function: Has DNA hydrolytic activity. Does not bind to actin. Cleaves chromatin DNA to nucleosomal units
Domains: Exo_endo_phos (PF03372)

Associated metabolites
Calcium; Magnesium

Gene Ontology
Function: deoxyribonuclease activity; nuclease activity; hydrolase activity; catalytic activity; hydrolase activity, acting on ester bonds
Process: dna metabolic process; dna catabolic process; cellular macromolecule metabolic process; macromolecule metabolic process; metabolic process

References
PMID 14702039, PMID 15489334, PMID 16959974, PMID 9205125, PMID 9070308, PMID 9714828, PMID 14646506